CP-673,451
Homo sapiens, Comparative Toxicogenomics Database, MeSH C497448

CP-673,451 results in decreased expression of mRNA:
- HMOX1, NFE2L2, NQO1 (PMID 29857117)

CP-673,451 results in decreased expression of protein:
- NFE2L2 (PMID 29857117)

CP-673,451 results in decreased activity of protein:
- PDGFRB (PMID 15705896)

CP-673,451 results in decreased phosphorylation of protein:
- PDGFRB (PMID 15705896)

Interactions in context:
- CP-673,451 inhibits the reaction [PDGFB protein results in increased phosphorylation of PDGFRB protein] (PMID 15705896)
- CP-673,451 results in decreased phosphorylation of and results in decreased activity of PDGFRB protein (PMID 29857117)

Effects on cell and tissue processes:
- CP-673,451 results in increased cellular response to cisplatin, in A549 Cells (PMID 29857117)
- 2-tert-butylhydroquinone inhibits the reaction [CP-673,451 results in increased glutathione metabolic process], in A549 Cells (PMID 29857117)
- 2-tert-butylhydroquinone inhibits the reaction [[CP-673,451 results in increased glutathione metabolic process] which results in decreased abundance of Glutathione], in A549 Cells (PMID 29857117)
- Cisplatin promotes the reaction [CP-673,451 results in increased glutathione metabolic process], in A549 Cells (PMID 29857117)
- Cisplatin promotes the reaction [[CP-673,451 results in increased glutathione metabolic process] which results in decreased abundance of Glutathione], in A549 Cells (PMID 29857117)
- CP-673,451 promotes the reaction [Cisplatin results in increased glutathione metabolic process], in A549 Cells (PMID 29857117)
- CP-673,451 promotes the reaction [[Cisplatin results in increased glutathione metabolic process] which results in decreased abundance of Glutathione], in A549 Cells (PMID 29857117)
- CP-673,451 results in increased glutathione metabolic process, in A549 Cells (PMID 29857117)
- [CP-673,451 results in increased glutathione metabolic process] which results in decreased abundance of Glutathione, in A549 Cells (PMID 29857117)
- Cisplatin promotes the reaction [CP-673,451 results in increased negative regulation of cell population proliferation], in A549 Cells (PMID 29857117)
- CP-673,451 promotes the reaction [Cisplatin results in increased negative regulation of cell population proliferation], in A549 Cells (PMID 29857117)
- CP-673,451 results in increased negative regulation of cell population proliferation, in Lung, Cell Line, Tumor (PMID 29857117)
- CP-673,451 results in increased negative regulation of protein kinase B signaling, in A549 Cells (PMID 29857117)
- 2-tert-butylhydroquinone inhibits the reaction [CP-673,451 results in increased positive regulation of apoptotic process], in A549 Cells (PMID 29857117)
- Acetylcysteine inhibits the reaction [CP-673,451 results in increased positive regulation of apoptotic process], in A549 Cells (PMID 29857117)
- Cisplatin promotes the reaction [CP-673,451 results in increased positive regulation of apoptotic process], in A549 Cells (PMID 29857117)
- CP-673,451 promotes the reaction [Cisplatin results in increased positive regulation of apoptotic process], in A549 Cells (PMID 29857117)
- CP-673,451 results in increased positive regulation of apoptotic process, in A549 Cells (PMID 29857117)
- 2-tert-butylhydroquinone inhibits the reaction [CP-673,451 results in increased positive regulation of reactive oxygen species biosynthetic process], in A549 Cells (PMID 29857117)
- Cisplatin promotes the reaction [CP-673,451 results in increased positive regulation of reactive oxygen species biosynthetic process], in A549 Cells (PMID 29857117)
- CP-673,451 promotes the reaction [Cisplatin results in increased positive regulation of reactive oxygen species biosynthetic process], in A549 Cells (PMID 29857117)
- CP-673,451 results in increased positive regulation of reactive oxygen species biosynthetic process, in A549 Cells (PMID 29857117)
